Organism: Homo sapiens
Source: DisGeNet, disease

Members (6):
- ARHGAP31, DLL4, DOCK6, EOGT, NOTCH1, RBPJ

Category: Adams Oliver syndrome